Curated chemical-gene interactions, Comparative Toxicogenomics Database
Organism: Mus musculus

Interactions in context:
- CYP2D22 protein results in increased metabolism of the compound (PMID 16595712)

Effects on cell and tissue processes:
- [CYP2D22 protein results in increased oxidative demethylation] which results in decreased methylation of the compound (PMID 16595712)

Compound: Methadone (MeSH D008691)
